RAB2A (RAB2A, member RAS oncogene family)
Signalling relations curated in SPIKE. Organism: Homo sapiens.

- Member of: Rab GTPases (family)
- Interacts with: GORASP2 (IP) [PMID 16713569]; EPB41 (Y2H) [PMID 17145710, 17353931]; GDI2 (IP) [PMID 16189514]; VHL (Y2H) [PMID 17145710]; MCC (Y2H) [PMID 17145710]; HLA-B (Y2H) [PMID 17145710, 17353931]; GOLGA2 (IP) [PMID 16189514]